Curated chemical-gene interactions, Comparative Toxicogenomics Database
Organism: Rattus norvegicus

The compound results in increased expression of mRNA:
- Bax, Cyp1a1, Foxo3, Nppa, Pten (PMID 32370496)
- Casp3, Hmox1, Myh7, Nppb, Tp53 (PMID 27084042)

The compound results in increased expression of protein:
- Casp3, Hmox1, Myh7, Nppb, Tp53 (PMID 27084042)
- Bax, Foxo3, Nppa, Pten (PMID 32370496)

The compound results in increased expression of protein modified form:
- Foxo3, Pten (PMID 32370496)

The compound results in decreased expression of mRNA:
- Akt1 (PMID 32370496)

The compound results in decreased activity of protein:
- Egfr (PMID 29228391)

The compound results in decreased expression of protein modified form:
- Egfr (PMID 15660382)

The compound results in decreased phosphorylation of protein:
- Egfr (PMID 18375820)

The compound results in increased secretion of protein:
- Tnni3 (PMID 32370496)

The compound results in decreased expression of protein:
- Vegfa (PMID 15660382)

Interactions in context:
- the compound inhibits the reaction [astragaloside VI results in increased expression of and results in increased phosphorylation of EGFR protein] (PMID 30088176)
- the compound inhibits the reaction [HBEGF protein inhibits the reaction [sodium arsenite results in decreased phosphorylation of and results in decreased activity of EGFR protein]] (PMID 29228391)
- 2-(4-morpholinyl)-8-phenyl-4H-1-benzopyran-4-one promotes the reaction [the compound results in increased expression of FOXO3 mRNA] (PMID 32370496)
- the compound inhibits the reaction [HBEGF protein inhibits the reaction [sodium arsenite results in decreased expression of GFAP protein]] (PMID 29228391)
- the compound inhibits the reaction [HBEGF protein inhibits the reaction [sodium arsenite results in decreased secretion of HBEGF protein]] (PMID 29228391)
- the compound inhibits the reaction [HBEGF protein inhibits the reaction [sodium arsenite results in increased expression of and results in increased secretion of and results in increased activity of MMP9 protein]] (PMID 29228391)
- the compound inhibits the reaction [Diethylnitrosamine results in increased phosphorylation of MAPK1 protein] (PMID 15660382)
- the compound inhibits the reaction [Diethylnitrosamine results in increased phosphorylation of MAPK3 protein] (PMID 15660382)
- the compound inhibits the reaction [astragaloside VI results in increased expression of NES protein] (PMID 30088176)
- 2-(4-morpholinyl)-8-phenyl-4H-1-benzopyran-4-one promotes the reaction [the compound results in increased expression of NPPA mRNA] (PMID 32370496)
- 2-(4-morpholinyl)-8-phenyl-4H-1-benzopyran-4-one promotes the reaction [the compound results in increased expression of PTEN mRNA] (PMID 32370496)

Effects on cell and tissue processes:
- the compound results in increased activation of cysteine-type endopeptidase activity involved in apoptotic process, in Hepatocytes, Cells, Cultured (PMID 29655783)
- the compound results in decreased activation of protein kinase B activity, in Heart (PMID 32370496)
- the compound results in increased apoptotic mitochondrial changes, in Myocytes, Cardiac, Cell Line (PMID 32370496)
- the compound results in increased apoptotic process, in Myocytes, Cardiac, Cell Line (PMID 27084042)
- the compound results in increased apoptotic process, in Myocytes, Cardiac (PMID 27084042)
- the compound inhibits the reaction [HBEGF protein inhibits the reaction [sodium arsenite results in decreased astrocyte development]], in Brain, Astrocytes (PMID 29228391)
- the compound results in decreased ATP biosynthetic process, in Hepatocytes, Cells, Cultured (PMID 29655783)
- the compound inhibits the reaction [HBEGF protein inhibits the reaction [sodium arsenite results in increased positive regulation of apoptotic process]], in Brain, Astrocytes (PMID 29228391)
- the compound results in increased protein lipidation involved in autophagosome assembly, in Myocytes, Cardiac, Cell Line (PMID 32370496)
- the compound results in increased reactive oxygen species biosynthetic process, in Myocytes, Cardiac, Cell Line (PMID 27084042)
- the compound affects regulation of cell size, in Myocytes, Cardiac, Cell Line (PMID 27084042)
- the compound affects regulation of cell size, in Myocytes, Cardiac (PMID 27084042)
- [alpha-naphthoflavone results in decreased xenobiotic metabolic process] which results in decreased metabolism of the compound, in Heart, Microsomes (PMID 32370496)

Compound: Gefitinib (MeSH D000077156)
